# cag pathogenicity island protein 20
KEGG ortholog K12105
Symbol: cag20

## Pathways
* Epithelial cell signaling in Helicobacter pylori infection (map05120)

## Modules
* Helicobacter pylori pathogenicity signature, cagA pathogenicity island (M00564)

## Functional classification
* KEGG Orthology (KO) > Brite Hierarchies > Protein families: signaling and cellular processes > Secretion system
* Secretion system > Type IV secretion system > Cag pathogenicity island (PAI) protein

## Cross-references
* TC: 3.A.7.12.1

## References
* Kutter S et al. Protein subassemblies of the Helicobacter pylori Cag type IV secretion system revealed by localization and interaction studies. J Bacteriol 190:2161-71 (2008) doi:10.1128/JB.01341-07
* Fischer W et al. Systematic mutagenesis of the Helicobacter pylori cag pathogenicity island: essential genes for CagA translocation in host cells and induction of interleukin-8. Mol Microbiol 42:1337-48 (2001) doi:10.1046/j.1365-2958.2001.02714.x
